Reaction: Triacylglycerol (MNXM732989) + H2O (WATER) = 1,2-Diacyl-sn-glycerol (MNXM738570) + Fatty acid (MNXM739606)
Not balanced or not checked.
Compounds:
- Triacylglycerol (MNXM732989; keggC:C00422), C6H5O6*3, charge 0, SMILES [*]C(=O)OCC(COC([*])=O)OC([*])=O
- H2O (WATER; mnx:WATER), H2O, charge 0, SMILES [H]O[H]
- 1,2-Diacyl-sn-glycerol (MNXM738570; keggC:C00641), C5H6O5*2, charge 0, SMILES [*]C(=O)OCC(CO)OC([*])=O
- Fatty acid (MNXM739606; keggC:C00162), CHO2*, charge 0, SMILES [*]C(=O)O

The same reaction in each source database:
- KEGG: Triacylglycerol + H2O <=> 1,2-Diacyl-sn-glycerol + Fatty acid

Names: triacylglycerol acylhydrolase; triacylglycerol lipase
EC numbers: 3.1.1.3 (triacylglycerol lipase)
Source identifiers: KEGG R02250
MetaNetX MNXR147280
